STK26 (Homo sapiens): relations recorded in PhosphoSitePlus

STK26 controls phosphorylation of ASAP3 [PMID 28808054]; ATG4B [PMID 17081983, 19369195, 19651622, 19664994, 19690332, 20068231 and 19 more]; EZR [PMID 10893267, 10970850, 11146558, 14504278, 14993232, 15197272 and 49 more]; PDCD10 [PMID 19370760, 27251275]; PPP1R14C [PMID 12804574, 18212344, 23312004, 24719451, 25531779, 35090098]; PRKAA1 [PMID 12391032, 12944390, 14511394, 14532170, 14614828, 14985505 and 110 more]; SIK3 [PMID 14976552, 19369195, 22588126, 22617229, 23186163, 25850435 and 4 more]; YAP1 [PMID 15302935, 16674116, 18640976, 19648646, 19764811, 20736484 and 18 more].
STK26 has its phosphorylation controlled by PRKACA [PMID 18452278, 18691976, 19369195, 19386264, 19651622, 19690332 and 15 more].